Model showing the possible signaling pathway for ExtCaM-induced stomatal closure
A Signaling Pathway Linking Nitric Oxide Production to Heterotrimeric G Protein and Hydrogen Peroxide Regulates Extracellular Calmodulin Induction of Stomatal Closure in Arabidopsis. Jian-Hua Li, et al. Plant Physiol. 2009 May;150(1):114-124. PMC2675720, F8

Model showing the possible signaling pathway for ExtCaM-induced stomatal closure. ExtCaM activates G protein to induce H2O2 generation by NADPH oxidases, which increases NO production depending on AtNOA1; NO subsequently arouses stomatal closure.

Automatic matches of the figure's words to Homo sapiens gene names (unchecked): NCF4, NOX1, CYBB, NOX5, NOX3, CYBA, NCF2, DUOX2, NOX4, RAC1, NCF1, DUOX1
